D-ribose degradation in Pseudomonas syringae pv. syringae (strain B728a)

Class: Carbohydrate metabolism

Sub-pathway: D-ribose 5-phosphate from beta-D-ribopyranose
Step 1 of 2: D-ribose pyranase, gene rbsD (Psyr_2156), UniProt Q4ZUH3, EC 5.4.99.62
  beta-D-ribopyranose = beta-D-ribofuranose [RHEA:25432]
  Location: Cytoplasm
  Evidence for the pathway: by sequence model
